SARS-CoV FIBROSIS
Organism: Homo sapiens
SIGNOR pathway: SIGNOR-SCFIView

Pulmonary fibrosis is a common consequence of SARS coronavirus (SARS-CoV) infection. Transforming growth factor-β1 (TGF-β1) is a crucial mediator of this phenomenon and causes tissue fibrosis by activating downstream small mother against decapentaplegic (Smad) signaling which triggers pro-fibrotic genes overexpression. Smad3 is the major downstream regulator that promote TGF-β mediated tissue fibrosis, while Smad7 protects against fibrosis inhibiting the TGF-β1/Smad pathway. The renin-angiotensin system (RAS) also controls the fibrotic process. The Spike-dependent down-regulation of ACE2 receptor decreases the Ang (1-7) level, upregulating the angiotensin-converting enzyme (ACE)- Ang II-angiotensin type 1 receptor (AT1R) signalling cascade, which in turn triggers inflammation and fibrosis in pulmonary tissue.

Causal relations, from stimulus to outcome:
- SMAD3 (SMAD family member 3) is a component of SMAD3/SMAD4 (complex).
  Evidence (PMID 9843571; Homo sapiens): TGF-beta treatment initiates a kinase cascade that results in the phosphorylation of Smad3, followed by its heteromerization with Smad4 and subsequent translocation into the nucleus.
- CGP-42112A (chemical) down-regulates the activity of AGTR2 by chemical inhibition.
  Evidence (PMID 32278693; in vitro): CGP42112A is an angiotensin AT2 (Angiotensin receptor 2) receptor agonist that may alleviate the virus-induced lung injury
- chloroquine (chemical) down-regulates the activity of ACE2 by chemical inhibition.
  Evidence (PMID 32020029; Chlorocebus aethiops): Chloroquine is known to block virus infection by increasing endosomal pH required for virus/cell fusion, as well as interfering with the glycosylation of cellular receptors of SARS-CoV. Our time-of-addition assay demonstrated that chloroquine functioned at both entry, and at post-entry stages of the 2019-nCoV infection in Vero E6 cells
- S (Spike glycoprotein, Severe acute respiratory syndrome coronavirus 2) down-regulates the activity of ACE2 by binding.
  Evidence (PMID 32125455; Homo sapiens): SARS-CoV and likely SARS-CoV-2 lead to downregulation of the ACE2 receptor, but not ACE, through binding of the spike protein with ACE2. This leads to viral entry and replication, as well as severe lung injury.
- S (Spike glycoprotein, Severe acute respiratory syndrome-related coronavirus) up-regulates Apoptosis (phenotype) (indirect).
  Evidence (PMID 16310778; Chlorocebus aethiops, Vero cell): We demonstrated that the adenovirus-mediated over-expression of SARS-CoV spike (S) protein and its C-terminal domain (S2) induce apoptosis in Vero E6 cells in a time- and dosage-dependent manner
- S (Spike glycoprotein, Severe acute respiratory syndrome-related coronavirus) down-regulates the activity of ACE2 by binding.
  Evidence (PMID 18554741; Chlorocebus aethiops): Cell entry of severe acute respiratory syndrome coronavirus (SARS-CoV) is mediated by the viral spike (S) protein. Amino acids 319-510 on the S protein have been mapped as the receptor-binding domain (RBD), which mediates binding to the SARS-CoV receptor angiotensin converting enzyme 2 (ACE2) on SARS-CoV susceptible cells. Here, we demonstrate that the RBD spike protein alone can be internalized together with ACE2. We propose that after binding to ACE2, the RBD spike protein activates the ACE2 mediated cellular endocytosis signal pathway, by which SARS-CoV enters the susceptible cells.
  Evidence (PMID 14670965; Homo sapiens): The coronavirus spike (S) protein mediates infection of receptor-expressing host cells and is a critical target for antiviral neutralizing antibodies. Angiotensin-converting enzyme 2 (ACE2) is a functional receptor for the coronavirus (severe acute respiratory syndrome (SARS)-CoV) that causes SARS. Here we demonstrate that a 193-amino acid fragment of the S protein (residues 318-510) bound ACE2 more efficiently than did the full S1 domain (residues 12-672). Smaller S protein fragments, expressing residues 327-510 or 318-490, did not detectably bind ACE2.
  Evidence (PMID 16988814; Homo sapiens): In acute lung injury, such as acid aspiration, pneumonia, or sepsis, the generation of ANG II from ANG I is enhanced by ACE, and ANG II induces acute lung failure through stimulation of the AT1 receptor, while ACE2 and ANG II type 2 receptor negatively regulate this pathway and protect from acute lung failure. On the other hand, SARS-CoV infection is mediated through binding of the SARS-Spike protein to ACE2 or L-SIGN and down-regulates the protective molecule ACE2, and thus leads to severe lung injury and acute lung failure
- N (Nucleoprotein, Severe acute respiratory syndrome-related coronavirus) up-regulates Apoptosis (phenotype) (indirect).
  Evidence (PMID 15294014; Chlorocebus aethiops, COS-1 cell): In the present paper, we show that SARS-CoV N is capable of inducing apoptosis of COS-1 monkey kidney cells in the absence of growth factors by down-regulating ERK (extracellular-signal-regulated kinase), up-regulating JNK (c-Jun N-terminal kinase) and p38 MAPK (mitogen-activated protein kinase) pathways, and affecting their downstream effectors.
  Evidence (PMID 17453707; Chlorocebus aethiops, COS-1 cell): SARS-CoV Nucleocapsid Protein Induced Apoptosis of COS-1 Mediated by the Mitochondrial Pathway
  Evidence (PMID 16845612; Homo sapiens, lung fibroblast cell line): Co-transfection of M and N enhances the induction of apoptosis by M or N alone, which also suggests that the structural proteins of SARS-CoV may play an important role not only in the process of invasion but also in the pathogenetic process in cells.
- N (Nucleoprotein, Severe acute respiratory syndrome-related coronavirus) increases the expression of SERPINE1 by transcriptional regulation (indirect).
  Evidence (PMID 18055455; Homo sapiens): In this study, we demonstrate that SARS-associated coronavirus (SARS-CoV) nucleocapsid (N) protein potentiates transforming growth factor-beta (TGF-beta)-induced expression of plasminogen activator inhibitor-1 but attenuates Smad3/Smad4-mediated apoptosis of human peripheral lung epithelial HPL1 cells.
- N (Nucleoprotein, Severe acute respiratory syndrome-related coronavirus) up-regulates the activity of SMAD3 by binding.
  Evidence (PMID 18055455; Homo sapiens): In this study, we demonstrate that SARS-associated coronavirus (SARS-CoV) nucleocapsid (N) protein potentiates transforming growth factor-beta (TGF-beta)-induced expression of plasminogen activator inhibitor-1 but attenuates Smad3/Smad4-mediated apoptosis of human peripheral lung epithelial HPL1 cells. The promoting effect of N protein on the transcriptional responses of TGF-beta is Smad3-specific. N protein associates with Smad3 and promotes Smad3-p300 complex formation while it interferes with the complex formation between Smad3 and Smad4. These findings provide evidence of a novel mechanism whereby N protein modulates TGF-beta signaling to block apoptosis of SARS-CoV-infected host cells and meanwhile promote tissue fibrosis.
- N (Nucleoprotein, Severe acute respiratory syndrome-related coronavirus) down-regulates the activity of NfKb-p65/p50 (complex) (indirect).
  Evidence (PMID 17108024; Homo sapiens): The data presented here indicate that N protein inhibits interferon production, while ORF 3b and ORF 6 proteins are able to inhibit both interferon production and interferon signaling. IRF-3 activation is inhibited in cells that express ORF 3b, ORF 6, or N protein, and NF-κB is inhibited in cells expressing N protein.
- N (Nucleoprotein, Severe acute respiratory syndrome-related coronavirus) down-regulates the quantity of SMAD3/SMAD4 (complex) by binding.
  Evidence (PMID 18055455; Homo sapiens, lung): In this study, we demonstrate that SARS-associated coronavirus (SARS-CoV) nucleocapsid (N) protein potentiates transforming growth factor-beta (TGF-beta)-induced expression of plasminogen activator inhibitor-1 but attenuates Smad3/Smad4-mediated apoptosis of human peripheral lung epithelial HPL1 cells. The promoting effect of N protein on the transcriptional responses of TGF-beta is Smad3-specific. N protein associates with Smad3 and promotes Smad3-p300 complex formation while it interferes with the complex formation between Smad3 and Smad4. These findings provide evidence of a novel mechanism whereby N protein modulates TGF-beta signaling to block apoptosis of SARS-CoV-infected host cells and meanwhile promote tissue fibrosis.
- EP300 (Histone acetyltransferase p300) up-regulates the activity of EP300 by acetylation.
  Evidence (PMID 28045112; Homo sapiens, RAW-264.7 cell): Brd3 interacts with both IRF3 and p300, increases p300-mediated acetylation of IRF3, and enhances the association of IRF3 with p300 upon virus infection. Brd3 enhances p300-mediated acetylation of IRF3 Importantly, Brd3 promotes the recruitment of IRF3/p300 complex to the promoter of Ifnb1, and increases the acetylation of histone3/histone4 within the Ifnb1 promoter, leading to the enhancement of type I interferon production.
- EP300 stabilizes SMAD3 by acetylation at Lys378 (TIRMSFVkGWGAEYR).
  Evidence (PMID 16862174; Homo sapiens): Smad proteins are crucial for the intracellular signaling of transforming growth factor-beta (TGF-beta). Upon their receptor-induced activation, Smad proteins are phosphorylated and translocated to the nucleus to activate the transcription of a select set of target genes. Here, we show that the co-activator p300/CBP bound and acetylated Smad3 as well as Smad2 in vivo, and that the acetylation was stimulated by TGF-beta.A major acetylation site of Smad3 by p300/CBP is Lys-378 in the MH2 domain (Smad3C) known to be critical for the regulation of transcriptional activity.
- EP300 up-regulates SMAD7 by acetylation at Lys70 (GKAVRGAkGHHHPHP), Lys64 (RAGCCLGkAVRGAKG).
  Evidence (PMID 15831498; Homo sapiens): Here we present evidence that smad7 interacts with the transcriptional coactivator p300, resulting in acetylation of smad7 on two lysine residues in its n terminus. Acetylation or mutation of these lysine residues stabilizes smad7 and protects it from tgfbeta-induced degradation. we have recently shown that smad7 is acetylated on lysine residues 64 and 70 by p300
  Evidence (PMID 12408818; Homo sapiens): Here we present evidence that smad7 interacts with the transcriptional coactivator p300, resulting in acetylation of smad7 on two lysine residues in its n terminus. Acetylation or mutation of these lysine residues stabilizes smad7 and protects it from tgfbeta-induced degradation. we have recently shown that smad7 is acetylated on lysine residues 64 and 70 by p300
- TGFb (protein family: TGFB1, TGFB3, TGFB2) increases the expression of SMAD3/SMAD4 (complex) by transcriptional regulation (indirect).
  Evidence (PMID 30017632; Homo sapiens): Transforming growth factor-β1 (TGF-β1) is considered as a crucial mediator in tissue fibrosis and causes tissue scarring largely by activating its downstream small mother against decapentaplegic (Smad) signaling. Different TGF-β signalings play different roles in fibrogenesis. TGF-β1 directly activates Smad signaling which triggers pro-fibrotic gene overexpression. Excessive studies have demonstrated that dysregulation of TGF-β1/Smad pathway was an important pathogenic mechanism in tissue fibrosis. Smad2 and Smad3 are the two major downstream regulator that promote TGF-β1-mediated tissue fibrosis, while Smad7 serves as a negative feedback regulator of TGF-β1/Smad pathway thereby protects against TGF-β1-mediated fibrosis.
- TGFb (protein family) up-regulates the activity of TGFBR2 by binding.
  Evidence (PMID 22703233; Homo sapiens, macrophage): TGFbeta signals are transmitted via a cell surface receptor complex consisting of the TGFbeta type I receptor (TbetaRI) and TGFbeta type II receptor (TbetaRII). To initiate signal transduction, TGFbeta binds to TbetaRII, which in turn recruits TbetaRI, leading to the formation of a tetrameric receptor complex.
  Evidence (PMID 22326956; Homo sapiens): TGF-beta signaling mediates a wide range of biological activities in development and disease. TGF-beta ligands signal through heterodimeric type I and type II receptors (TGF-beta receptor type I [TbetaRI, also known as ALK5 and TGFBR1] and TbetaRII) that are members of the serine/threonine kinase family.
- TGFb (protein family) up-regulates SMAD3 (indirect); target in SMAD3/SMAD4.
  Evidence (PMID 12524424; Homo sapiens): Because tgf-beta inhibits adipogenesis by signaling through smad3, we examined physical and functional interactions of smad3 and smad4 with c/ebpbeta, c/ebpdelta, and ppargamma2.
- SMAD7 (SMAD family member 7) down-regulates the activity of SMAD3 by binding.
  Evidence (PMID 9892110; Homo sapiens): Smad6 and smad7, can prevent tgfb signaling by interacting either with the receptor or with smad2 and smad3.
- SMAD7 down-regulates the quantity of SMAD3 by transcriptional regulation.
  Evidence (PMID 30017632; Homo sapiens): The downstream molecules including mad2, smad3, smad4 and smad7 are involved in TGF-β1-induced EMT,while Smad7 blocks the smad3 expression
- SMAD7 down-regulates the activity of TGFBR1 by binding.
  Evidence (PMID 30017632; Homo sapiens): Smad7 inhibits both transforming growth factor β (TGF-β)- and BMP-induced Smad signaling. Smad7 can use both surfaces in its interaction with the ALK-2, -3, and -4 receptors, but only the basic groove is used in the interaction between Smad7 and the TGF-β type I receptor (TβRI, also known as ALK-5).
  Evidence (PMID 20663871; Homo sapiens): The inhibitory Smads (I-Smads), i.e. Smad6 and Smad7, are negative regulators of transforming growth factor-_ (TGF-_) family signaling. I-Smads inhibit TGF-_ family signaling principally through physical interaction with type I receptors (activin receptor-like kinases), so as to compete with receptor-regulated Smads (R-Smads) for activation.
  Evidence (PMID 9892110; Homo sapiens): SMAD7 functions as an antagonist to TGFB by binding to the TBRI and thus inhibiting activation of SMAD2 and SMAD3.
- SMAD7 down-regulates Fibrosis (phenotype) (indirect).
  Evidence (PMID 30017632; Homo sapiens): Transforming growth factor-β1 (TGF-β1) is considered as a crucial mediator in tissue fibrosis and causes tissue scarring largely by activating its downstream small mother against decapentaplegic (Smad) signaling. Different TGF-β signalings play different roles in fibrogenesis. TGF-β1 directly activates Smad signaling which triggers pro-fibrotic gene overexpression. Excessive studies have demonstrated that dysregulation of TGF-β1/Smad pathway was an important pathogenic mechanism in tissue fibrosis. Smad2 and Smad3 are the two major downstream regulator that promote TGF-β1-mediated tissue fibrosis, while Smad7 serves as a negative feedback regulator of TGF-β1/Smad pathway thereby protects against TGF-β1-mediated fibrosis.
- SERPINE1 (Plasminogen activator inhibitor 1) up-regulates Fibrosis (phenotype) (indirect).
  Evidence (PMID 29474926; Homo sapiens): Plasminogen activator inhibitor-1 (PAI-1) formed in the injured alveolar epithelium also contributes to pulmonary fibrosis in a manner that involves vitronectin binding.
- TGFBR2 (TGF-beta receptor type-2) up-regulates the activity of TGFBR2 by phosphorylation at Tyr259 (KGRFAEVyKAKLKQN), Tyr336 (AKGNLQEyLTRHVIS), Tyr424 (GQVGTARyMAPEVLE), Ser213 (TRKLMEFsEHCAIIL), Ser409 (LRLDPTLsVDDLANS).
  Evidence (PMID 9169454; in vitro): Tryptic mapping and amino acid sequencing of in vitro autophosphorylated type ii receptor cytoplasmic domain allowed the localization of the sites of tyrosine phosphorylation to positions 259, 336, and 424. Replacement of all three tyrosines with phenylalanines strongly inhibited the kinase activity of the receptor, suggesting that tyrosine autophosphorylation may play an autoregulatory role for the kinase activity of this receptor.
  Evidence (PMID 9155023; Homo sapiens, HEK-293T cell): Here we show that TbetaRII kinase is regulated intricately by autophosphorylation on at least three serine residues. Ser213, in the membrane-proximal segment outside the kinase domain, undergoes intra-molecular autophosphorylation which is essential for the activation of TbetaRII kinase activity, activation of TbetaRI and TGF-beta-induced growth inhibition.
  Evidence (PMID 9155023; Homo sapiens, HEP-3B cell): Ser213, in the membrane-proximal segment outside the kinase domain, undergoes intra-molecular autophosphorylation which is essential for the activation of TbetaRII kinase activity, activation of TbetaRI and TGF-beta-induced growth inhibition. In contrast, phosphorylation of Ser409 and Ser416, located in a segment corresponding to the substrate recognition T-loop region in a three-dimensional structural model of protein kinases, is enhanced by receptor dimerization and can occur via an intermolecular mechanism. Phosphorylation of Ser409 is essential for TbetaRII kinase signaling, while phosphorylation of Ser416 inhibits receptor function.
- TGFBR2 down-regulates the activity of TGFBR2 by phosphorylation at Ser416 (SVDDLANsGQVGTAR); regulator modified by phosphorylation:Ser213.
  Evidence (PMID 9155023; Homo sapiens, HEP-3B cell): Ser213, in the membrane-proximal segment outside the kinase domain, undergoes intra-molecular autophosphorylation which is essential for the activation of TbetaRII kinase activity, activation of TbetaRI and TGF-beta-induced growth inhibition. In contrast, phosphorylation of Ser409 and Ser416, located in a segment corresponding to the substrate recognition T-loop region in a three-dimensional structural model of protein kinases, is enhanced by receptor dimerization and can occur via an intermolecular mechanism. Phosphorylation of Ser409 is essential for TbetaRII kinase signaling, while phosphorylation of Ser416 inhibits receptor function.
  Evidence (PMID 9155023; Homo sapiens): Tbetarii kinase is regulated intricately by autophosphorylation on at least three serine residues. Phosphorylation of ser416 inhibits receptor function.
- TGFBR2 up-regulates the activity of TGFBR1 by phosphorylation at Ser172 (SLDRPFIsEGTTLKD), Thr176 (PFISEGTtLKDLIYD), Thr200 (LPLLVQRtIARTIVL), Thr204 (VQRTIARtIVLQESI).
  Evidence (PMID 8576253; Homo sapiens): Recent studies have revealed that upon TGF-beta binding several serine and threonine residues in the GS domain of TGF-beta type I receptor (T beta R-I) are phosphorylated by TGF-beta type II receptor (T beta R-II) and that the phosphorylation of GS domain is essential for TGF-beta signalingThese observations indicate that serine 172 and threonine 176 of T beta R-I are dispensable for extracellular matrix protein production but essential to the growth inhibition by TGF-beta
  Evidence (PMID 8576253; in vitro): From our present data, it is not easy to deduce the mechanistic significance of serine 172 and threonine 176 of TβR-I in TGF-β signaling. Although it was reported that TGF-β-induced phosphorylation of these residues was not detected in vivo(22), it is still possible that TβR-II may phosphorylate these residues as minor phosphorylation site(s).
  Evidence (PMID 7774578; Neogale vison): The TGF-beta type II receptor (T beta R-II) is a transmembrane serine/threonine kinase that, upon ligand binding, recruits and phosphorylates a second transmembrane kinase, T beta R-I, as a requirement for signal transduction. In contrast to the relatively innocuous nature of single site mutations in the ttsgsgsg sequence, mutation of thr200 or 204 to valine causes marked losses in ligand-induced phosphorylation and signaling.
  Evidence (PMID 7774578; Neogale vison): The tgf-beta type ii receptor (t beta r-ii) is a transmembrane serine/threonine kinase that, upon ligand binding, recruits and phosphorylates a second transmembrane kinase, t beta r-i, as a requirement for signal transduction. In contrast to the relatively innocuous nature of single site mutations in the ttsgsgsg sequence, mutation of thr200 or 204 to valine causes marked losses in ligand-induced phosphorylation and signaling.
- TGFBR2 up-regulates TGFBR1 by phosphorylation.
  Evidence (PMID 26194464; Homo sapiens): TGF-b ligands bind to TGF-b type II receptor (TbRII), which transphosphorylates and activates TGF-b type I receptor (TbRI).
- AGTR2 (Type-2 angiotensin II receptor) up-regulates Apoptosis (phenotype) (indirect).
  Evidence (PMID 32201502; Homo sapiens): AT2 receptor stimulation has been associated, for instance, with protection of the brain against ischemia [94]. In essence, AT2 receptors are linked to vasodilatation, release of nitric oxide, tissue development and remodeling, by stimulating apoptosis and inhibition of cell growth
- SMAD3 up-regulates the activity of SMAD3 by binding.
  Evidence (PMID 9670020; Chlorocebus aethiops): Smad2 and Smad3 form homo-oligomers upon phosphorylation by the constitutively active TGF-beta type I receptor, and this oligomerization does not require Smad4
- SMAD3 up-regulates Fibrosis (phenotype) (indirect).
  Evidence (PMID 30017632; Homo sapiens): Transforming growth factor-β1 (TGF-β1) is considered as a crucial mediator in tissue fibrosis and causes tissue scarring largely by activating its downstream small mother against decapentaplegic (Smad) signaling. Different TGF-β signalings play different roles in fibrogenesis. TGF-β1 directly activates Smad signaling which triggers pro-fibrotic gene overexpression. Excessive studies have demonstrated that dysregulation of TGF-β1/Smad pathway was an important pathogenic mechanism in tissue fibrosis. Smad2 and Smad3 are the two major downstream regulator that promote TGF-β1-mediated tissue fibrosis, while Smad7 serves as a negative feedback regulator of TGF-β1/Smad pathway thereby protects against TGF-β1-mediated fibrosis.
- ACE2 (Angiotensin-converting enzyme 2) up-regulates the activity of Angiotensin-1 by cleavage at His42 (RVYIHPFhLVIHNES), Pro40 (GDRVYIHpFHLVIHN).
  Evidence (PMID 11815627; in vitro): The ACE2 hydrolytic activity is dependent on the C terminus sequence of the substrate, which is evident from the data with the angiotensin peptides. After 2 h, ACE2 hydrolyzes Ang I partially and Ang II completely, although there is no hydrolysis of angiotensin 1–9, angiotensin 1–7, and angiotensin 1–5, which possess the same N terminus.
- ACE2 up-regulates the quantity of Angiotensin 1-7 by cleavage.
  Evidence (PMID 32201502; Homo sapiens): At first, ACE2 has been demonstrated to induce conversion of Ang I into Ang (1–7) by means of intermediate production of Ang (1–9), a fragment with unknown function.
- ACE2 up-regulates the activity of AGT by cleavage at Pro40 (GDRVYIHpFHLVIHN), His42 (RVYIHPFhLVIHNES).
  Evidence (PMID 11815627; in vitro): The ACE2 hydrolytic activity is dependent on the C terminus sequence of the substrate, which is evident from the data with the angiotensin peptides. After 2 h, ACE2 hydrolyzes Ang I partially and Ang II completely, although there is no hydrolysis of angiotensin 1–9, angiotensin 1–7, and angiotensin 1–5, which possess the same N terminus.
- NfKb-p65/p50 (complex: NFKB1, RELA) down-regulates Apoptosis (phenotype) (indirect).
  Evidence (PMID 22021368; Homo sapiens): Once genetic mutation of AML1 occurs in hematopoietic cells, aberrant activation of NF-κB signaling exerts antiapoptotic and proliferation-promoting effects via activation of BCL-XL or JUNB.
- NfKb-p65/p50 (complex) up-regulates Inflammation (phenotype) (indirect).
  Evidence (PMID 25309941): Following GSK3β activation, NF-κB is translocated from the cytoplasm to the nucleus and binds transcriptional sites with CBP leading to an increase in the transcription of pro-inflammatory cytokines (IL-1β, TNF-α, and IL-6).
  Evidence (PMID 24168260; Homo sapiens): NF-κB, which can be activated by mitogen-activated protein kinases (MAPKs) (12), is responsible for the transcription of inflammatory factors and profibrotic cytokines, which promote an inflammatory response and fibrosis
  Evidence (PMID 20457564; Homo sapiens): The nuclear factor NF-kappaB pathway has long been considered a prototypical proinflammatory signaling pathway, largely based on the role of NF-kappaB in the expression of proinflammatory genes including cytokines, chemokines, and adhesion molecules.
- NfKb-p65/p50 (complex) up-regulates Fibrosis (phenotype) (indirect).
  Evidence (PMID 24168260; Homo sapiens): NF-κB, which can be activated by mitogen-activated protein kinases (MAPKs) (12), is responsible for the transcription of inflammatory factors and profibrotic cytokines, which promote an inflammatory response and fibrosis
- SMAD3/SMAD4 (complex: SMAD3, SMAD4) down-regulates the activity of NfKb-p65/p50 (complex) (indirect).
  Evidence (PMID 10973958; Homo sapiens, macrophage): NF-kB-, AP-1-, and Smad3-driven promoters all require p300/CREB-binding protein for their transactivation. Previous studies have suggested that NF-kB- and AP-1-driven promoters can be inhibited by competitive recruitment of coactivators such as p300/CPB to other unrelated promoters. We hypothesized that NF-kB and AP-1 compete with Smad3 for limiting quantities of p300. This hypothesis predicts that added p300 should alleviate TGF-b1/Smad3-mediated inhibition of inflammatory genes. Conversely, increasing doses of TGF-b1/Smad3 would compete away even overexpressed p300 from NF-kB/AP- 1-driven promoters.
- SMAD3/SMAD4 (complex) increases the expression of SERPINE1 by transcriptional regulation (indirect).
  Evidence (PMID 9606191; Homo sapiens): Here we report the identification of smad3/smad4 binding sequences, termed caga boxes, within the promoter of the human pai-1 gene.
- SMAD3/SMAD4 (complex) up-regulates Fibrosis (phenotype) (indirect).
  Evidence (PMID 24877152; Homo sapiens): Conversely, a reduced amount of IGF-1R diminished the levels of P-AKT, allowing dissociation and nuclear translocation of Smad3 and enhancement of the TGFβ1 signaling pathway and fibrosis
  Evidence (PMID 30017632; Homo sapiens): Smad4 interacted withSmad2/3 and participated in the transcription of downstream pro-fi-brotic target genes
- SMAD3/SMAD4 (complex) increases the expression of BCL2L11 by transcriptional regulation (indirect).
  Evidence (PMID 17960585; Homo sapiens): Transforming growth factor-beta (TGF-beta) signaling is known to depend on the formation of Smad2/3-Smad4 transcription regulatory complexes. Functional analysis revealed that Smad3 and Smad4 were the predominant mediators of TGF-beta-induced apoptosis in Hep3B cells. We provide evidence that up-regulation of Bcl-2-interacting mediator of cell death (Bim), under the transcriptional control of Smad3-Smad4 signaling, is crucial to TGF-beta-induced apoptosis in Hep3B cells.
- BCL2L11 (Bcl-2-like protein 11) up-regulates Apoptosis (phenotype) (indirect).
  Evidence (PMID 17960585; Homo sapiens, HEP-3B cell): Transforming growth factor-beta (TGF-beta) signaling is known to depend on the formation of Smad2/3-Smad4 transcription regulatory complexes. Functional analysis revealed that Smad3 and Smad4 were the predominant mediators of TGF-beta-induced apoptosis in Hep3B cells. We provide evidence that up-regulation of Bcl-2-interacting mediator of cell death (Bim), under the transcriptional control of Smad3-Smad4 signaling, is crucial to TGF-beta-induced apoptosis in Hep3B cells.
- AGT (Angiotensinogen) up-regulates AGTR2 (indirect).
  Evidence (PMID 16597412; Homo sapiens, prostate gland cancer cell): Endothelin-1 (et-1) and angiotensin ii (angii), two potent vasoactive peptides involved in the regulation of cardiovascular homeostasis, also induce mitogenic and pro-angiogenic responses in vitro and in vivo. Both peptides are produced by cleavage of inactive precursors by metalloproteases (endothelin-converting enzyme and angiotensin-converting enzyme, respectively) and activate two subtypes of membrane receptors (eta-r and etb-r for et-1, at1r and at2r for angii) that all belong to the superfamily of g-protein coupled receptors.
- AGT up-regulates AGTR1 by binding.
  Evidence (PMID 16597412; Homo sapiens, prostate gland cancer cell): Endothelin-1 (et-1) and angiotensin ii (angii), two potent vasoactive peptides involved in the regulation of cardiovascular homeostasis, also induce mitogenic and pro-angiogenic responses in vitro and in vivo. Both peptides are produced by cleavage of inactive precursors by metalloproteases (endothelin-converting enzyme and angiotensin-converting enzyme, respectively) and activate two subtypes of membrane receptors (eta-r and etb-r for et-1, at1r and at2r for angii) that all belong to the superfamily of g-protein coupled receptors.
- AGT up-regulates the activity of REN by binding.
  Evidence (PMID 32201502; Homo sapiens): Renin is an aspartic protease that enzymatically cleaves its substrate angiotensinogen, which is produced by the liver, to form an inactive peptide: angiotensin (Ang)I or Ang (1–10).
- AGT up-regulates the activity of AGTR1 by binding.
  Evidence (PMID 17346243; Rattus norvegicus, vascular smooth muscle cell): AT(1) receptor (AngII type-1 receptor), a G-protein-coupled receptor, mediates most of the physiological and pathophysiological actions of AngII, and this receptor is predominantly expressed in cardiovascular cells, such as VSMCs (vascular smooth muscle cells)
- Angiotensin-1 (Angiotensinogen) up-regulates the activity of ACE2 by binding.
  Evidence (PMID 32201502; Homo sapiens): At first, ACE2 has been demonstrated to induce conversion of Ang I into Ang (1–7) by means of intermediate production of Ang (1–9), a fragment with unknown function.
- Angiotensin-1 up-regulates the activity of ACE by binding.
  Evidence (PMID 32201502; Homo sapiens): Ang I is subsequently converted into the major RAS effector peptide Ang II or Ang (1–8), through activity of the zinc-dependent protease ACE, which hydrolyzes two amino acids from the carboxy terminus of Ang I
- Angiotensin 1-7 (Angiotensinogen) down-regulates the activity of NfKb-p65/p50 (complex) (indirect).
  Evidence (PMID 24168260; Homo sapiens): We hypothesized that the ACE2/Ang-(1-7)/Mas axis protects against pulmonary fibrosis by inhibiting the MAPK/NF-κB pathway.In summary, our study demonstrate that exogenous Ang-(1-7) and ACE2 overexpression protect against BLM- or AngII-induced pulmonary fibrosis by down-regulating the MAPK/NF-κB pathway. However, constant infusion of Ang-(1-7) paradoxically initiates an inflammatory response in the lungs. The antifibrotic effects of Ang-(1-7) noted here make the heptapeptide a strong candidate for a therapeutic target in humans with pulmonary fibrosis.
- Angiotensin 1-7 up-regulates the activity of Alamandine (chemical) by catalytic activity.
  Evidence (PMID 24389733; in vitro): Newly discovered peptide, alamandine, have been identified. Alamandine is generated by catalysis of Ang A via ACE2 or directly from Ang-(1–7).
- Angiotensin 1-7 up-regulates the activity of MAS1 by binding.
  Evidence (PMID 23488800; Homo sapiens): Recent advances have improved our understanding of the renin-angiotensin system (RAS). These have included the recognition that angiotensin (Ang)-(1-7) is a biologically active product of the RAS cascade. The identification of the ACE homologue ACE2, which forms Ang-(1-7) from Ang II, and the GPCR Mas as an Ang-(1-7) receptor have provided the necessary biochemical and molecular background and tools to study the biological significance of Ang-(1-7).
- TGFBR1 (TGF-beta receptor type-1) increases the expression of SERPINE1 by transcriptional regulation (indirect).
  Evidence (PMID 28520219; Homo sapiens): The transforming growth factor-β pathway is the major driver of fibrotic response. Plasminogen activator inhibitor-1 (PAI-1) is a crucial downstream target of this pathway. Transforming growth factor-β positively regulates PAI-1 gene expression via two main pathways including Smad-mediated canonical and non-canonical pathways.
- TGFBR1 up-regulates the activity of SMAD3 by phosphorylation at Ser423 (SPSIRCSsVS), Ser425 (SIRCSSVs).
  Evidence (PMID 19458083; Mus musculus, Mv1Lu cell, C2C12 cell): A major event leading to smad3 activation is the tgf-beta-induced, tbetari-mediated phosphorylation at two c-terminal serine residues, ser-423 and ser-425, which triggers dissociation of smad3 from its receptors to form a complex with smad4 and accumulate in the nucleus
  Evidence (PMID 19458083; Mus musculus, Mv1Lu cell, C2C12 cell): A major event leading to Smad3 activation is the TGF-beta-induced, TbetaRI-mediated phosphorylation at two C-terminal serine residues, Ser-423 and Ser-425, which triggers dissociation of Smad3 from its receptors to form a complex with Smad4 and accumulate in the nucleus
  Evidence (PMID 19701891; Homo sapiens): The binding of TGF‐β1 to its receptor complex activates the intracellular kinase domain of TGF‐βRII, which leads to the phosphorylation and activation of Smad2, Smad3 and Smad4 as well as non‐Smad proteins (Smad‐independent pathway)
- Alamandine (chemical) up-regulates the activity of MRGPRD by binding.
  Evidence (PMID 23446738; Cricetulus griseus, CHO cell): Alamandine produces several physiological actions that resemble those produced by angiotensin-(1-7), including vasodilation, antifibrosis, antihypertensive, and central effects. Interestingly, our data reveal that its actions are independent of the known vasodilator receptors of the RAS, Mas, and angiotensin II type 2 receptor. Rather, we demonstrate that alamandine acts through the Mas-related G-protein-coupled receptor, member D.
- REN (Renin) up-regulates the quantity of Angiotensin-1 by cleavage.
  Evidence (PMID 32201502; Homo sapiens): Renin is an aspartic protease that enzymatically cleaves its substrate angiotensinogen, which is produced by the liver, to form an inactive peptide: angiotensin (Ang)I or Ang (1–10).
- REN up-regulates the activity of AGT by cleavage.
  Evidence (PMID 16816138; Homo sapiens): Angiotensinogen, an _-glycoprotein, is released from the liver (152, 250, 444) and is cleaved in the circulation by the enzyme renin that is secreted from the juxtaglomerular apparatus of the kidney (245, 250, 540, 631) to form the decapeptide angiotensin (ANG) I
- MAS1 (Proto-oncogene Mas) down-regulates Inflammation (phenotype) (indirect).
  Evidence (PMID 23488800; Homo sapiens): The discovery that Ang-(1-7) offsets the major biological effects of Ang II has contributed to the realization that the RAS is composed of two opposing axes. The first axis is constituted by the enzyme ACE, with Ang II as the end product, and the AT1 receptor as the main effector mediating the biological actions of Ang II. The second axis results from ACE2-mediated hydrolysis of Ang II, leading to production of Ang-(1-7), with Mas receptor as the main effector conveying the vasodilator, antiproliferative, anti-inflammatory and anti-fibrotic effects of Ang-(1-7). Activation of the ACE2/Ang-(1-7)/Mas axis decreases inflammatory cell function and fibrogenesis in diverse models of human diseases.
- MAS1 down-regulates the activity of AGTR1 by binding.
  Evidence (PMID 15809376; Homo sapiens, HEK-293 cell): our findings demonstrate that the protein encoded by the Mas proto-oncogene exhibits direct antagonistic properties on the AT1 receptor in vitro and that this oligomeric interaction may represent a natural state for these receptors in vivo in some tissues. the present findings in native tissues suggest that the Mas receptor can act as an in vivo functional antagonist of the AT1 receptor owing to formation of a hetero-oligomeric complex
- ACE (Angiotensin-converting enzyme) up-regulates the activity of AGT by cleavage.
  Evidence (PMID 11076943; Homo sapiens): Angiotensin I-converting enzyme is a zinc metallopeptidase that plays an important role in blood pressure regulation by cleaving the inactive decapeptide angiotensin I to angiotensin II, a potent vasopressor octapeptide.
- ACE up-regulates the quantity of Angiotensin-2 by cleavage.
  Evidence (PMID 32201502; Homo sapiens): Ang I is subsequently converted into the major RAS effector peptide Ang II or Ang (1–8), through activity of the zinc-dependent protease ACE, which hydrolyzes two amino acids from the carboxy terminus of Ang I
- AGTR1 (Type-1 angiotensin II receptor) up-regulates Inflammation (phenotype) (indirect).
  Evidence (PMID 32201502; Homo sapiens): Ang II binding to AT1 receptors has been implicated in inflammatory responses. Activation of this Ang II–AT1 receptor-dependent pathway is widely accepted to lead to organ damage and fibrosis.
- AGTR1 up-regulates Fibrosis (phenotype) (indirect).
  Evidence (PMID 32201502; Homo sapiens): Ang II binding to AT1 receptors has been implicated in inflammatory responses. Activation of this Ang II–AT1 receptor-dependent pathway is widely accepted to lead to organ damage and fibrosis.
- Angiotensin-2 (Angiotensinogen) up-regulates the activity of AGTR2 by binding.
  Evidence (PMID 32201502; Homo sapiens): Ang II initiates most of the RAS-attributed physiologic effects through selective interactions with G-proteincoupled Ang II type 1 (AT1) or type 2 (AT2) receptors and subsequent activation of distinct intra cellular signaling pathways
- Angiotensin-2 up-regulates the activity of AGTR1 by binding.
  Evidence (PMID 32201502; Homo sapiens): Ang II initiates most of the RAS-attributed physiologic effects through selective interactions with G-proteincoupled Ang II type 1 (AT1) or type 2 (AT2) receptors and subsequent activation of distinct intra cellular signaling pathways
- MRGPRD (Mas-related G protein-coupled receptor member D) down-regulates Fibrosis (phenotype) (indirect).
  Evidence (PMID 23446738; Rattus norvegicus): Alamandine produces several physiological actions that resemble those produced by angiotensin-(1-7), including vasodilation, antifibrosis, antihypertensive, and central effects. Interestingly, our data reveal that its actions are independent of the known vasodilator receptors of the RAS, Mas, and angiotensin II type 2 receptor. Rather, we demonstrate that alamandine acts through the Mas-related G-protein-coupled receptor, member D.
- MRGPRD down-regulates Inflammation (phenotype) (indirect).
  Evidence (PMID 30918468; Mus musculus, macrophage): Our data suggested that both Ang-(1-7) and alamandine, through their respective receptors Mas and MrgD, promote an anti-inflammatory reprogramming of M(LPS+IFN-γ)/M1 macrophages under inflammatory circumstances and potentiate the reprogramming induced by IL-4.

Genes: ACE, ACE2, AGT, AGTR1, AGTR2, BCL2L11, EP300, MAS1, MRGPRD, N, NFKB1, RELA, REN, S, SERPINE1, SMAD3, SMAD4, SMAD7, TGFB1, TGFB2, TGFB3, TGFBR1, TGFBR2